Prolyl 4-hydroxylase (alpha(III)-type)

Organism: Homo sapiens

Subunits:
Prolyl 4-hydroxylase subunit alpha-3 (P4HA3, UniProt Q7Z4N8), EC 1.14.11.2. Catalyzes the post-translational formation of 4-hydroxyproline in -Xaa-Pro-Gly- sequences in collagens and other proteins.
Protein disulfide-isomerase (P4HB, UniProt P07237), EC 5.3.4.1. This multifunctional protein catalyzes the formation, breakage and rearrangement of disulfide bonds. At the cell surface, seems to act as a reductase that cleaves disulfide bonds of proteins attached to the cell. May therefore cause structural modifications of exofacial proteins. Inside the cell, seems to form/rearrange disulfide bonds of nascent proteins. At high concentrations, functions as a chaperone that inhibits aggregation of misfolded proteins. At low concentrations, facilitates aggregation (anti-chaperone activity). May be involved with other chaperones in the structural modification of the TG precursor in hormone biogenesis. Also acts a structural subunit of various enzymes such as prolyl 4-hydroxylase and microsomal triacylglycerol transfer protein MTTP